Automatic matches of the figure's words to Homo sapiens gene names (unchecked): HIF1A, NKX3-2, SOX9, CTNNB1, RUNX2, MEF2C, FOXA2, RUNX3, MEF2D, FOXA3, SMAD1, SMAD5, SOX5, SMAD2, SMAD3, SOX6, GATA4, GATA5, GATA6, ACAN, COL2A1, COL10A1, SPP1, VEGFA, MMP13

Caption: Different combinations of transcription factors drive tissue-specific gene expression in immature versus hypertrophic chondrocytes. The early steps of chondrogenesis, including mesenchymal condensation and the expression of chondrocyte-specific extracellular matrix proteins, are crucially dependent upon Sox-family transcription factors, including Sox9, Sox5 and Sox6 (; ). By contrast, the process of chondrocyte hypertrophy is regulated by Runx2 and Runx3 (; ; ), Mef2c and Mef2d (), and Foxa2/3 (). Both direct interactions and/or regulatory relationships between these and other transcriptional regulators are displayed. See text for details. Acan, aggrecan; Col2a1, collagen, type II, α1; Col10a1, collagen, type X, α1; Mmp13, matrix metalloprotein 13; Spp1, osteopontin/bone sialoprotein 1; VEGFA, vascular endothelial growth factor A.
Paper: A pathway to bone: signaling molecules and transcription factors involved in chondrocyte development and maturation. Elena Kozhemyakina, et al. Development. 2015 Mar 1;142(5):817-831. PMC4352987, F4
Pathway figure: Different combinations of transcription factors drive tissue-specific gene expression in immature versus hypertrophic chondrocytes
